# pentalenene oxygenase
KEGG ortholog K15907
Symbol: ptlI, CYP183A
EC: 1.14.15.32

Reactions catalysed:
* Pentalenene + 4 Reduced ferredoxin + 4 H+ + 2 Oxygen <=> Pentalen-13-al + 4 Oxidized ferredoxin + 3 H2O (R09814)

Pathways:
* Sesquiterpenoid and triterpenoid biosynthesis (map00909)
* Biosynthesis of various antibiotics (map00998)
* Metabolic pathways (map01100)
* Biosynthesis of secondary metabolites (map01110)

Modules:
* Pentalenolactone biosynthesis, farnesyl-PP => pentalenolactone (M00819)

Functional classification:
* KEGG Orthology (KO) > Brite Hierarchies > Protein families: metabolism > Cytochrome P450
* Enzymes > 1. Oxidoreductases > 1.14  Acting on paired donors, with incorporation or reduction of molecular oxygen > 1.14.15  With reduced iron-sulfur protein as one donor, and incorporation of one atom of oxygen into the other donor > 1.14.15.32  pentalenene oxygenase
* Cytochrome P450 > Cytochrome P450, bacteria type > CYP183 family

Cross-references:
* COG: COG2124

References:
* Quaderer R et al. Pentalenolactone biosynthesis. Molecular cloning and assignment of biochemical function to PtlI, a cytochrome P450 of Streptomyces avermitilis. J Am Chem Soc 128:13036-7 (2006) PMID:17017767 [CYP183A1]
